Automatic matches of the figure's words to Homo sapiens gene names (unchecked): NF2, MST1, LATS1, LATS2
Automatic matches of the figure's words to Mus musculus gene names (unchecked): Nf2, Mst1, Lats1, Lats2

Caption: The Hippo signaling pathway. Major mammalian Hippo signaling pathway components. When the Hippo pathway is active, MST1/2 activates and phosphorylates MOB1A/B and LATS1/2, and activated LATS1/2 phosphorylates YAP and TAZ. Phosphorylated YAP/TAZ is sequestered in the cytoplasm by binding to 14-3-3 protein and is degraded by β-TrCP. In the absence of Hippo signaling, inactive LATS1/2 cannot phosphorylate YAP/TAZ, and YAP/TAZ translocate to the nucleus and interact with TEAD transcription factors to promote target gene expression. VGL4 competes with YAP for TEAD binding. NF2 directly interacts with LATS1/2 and induces its phosphorylation.
Paper: The Hippo–YAP/TAZ Signaling Pathway in Intestinal Self-Renewal and Regeneration After Injury. Feihong Deng, et al. Front Cell Dev Biol. 2022;10:894737. PMC9343807, F1
Pathway figure: Hippo–YAP/TAZ Signaling Pathway in Intestinal Self-Renewal and Regeneration After Injury
